a trans-delta2-cis-delta11-C30:2-[acp] (cpd28608) in ModelSEED biochemistry

formula C44H80N3O9PR2S, charge 0; SMILES *[NH2+][C@@H](COP(=O)([O-])OCC(C)(C)[C@@H](O)C(=O)NCCC(=O)NCCSC(=O)/C=C/CCCCCCC/C=C\CCCCCCCCCCCCCCCCCC)C(*)=O

Synonyms: trans-D2-cis-D11-melissoyl-ACPs

MetaCyc trans-D2-cis-D11-melissoyl-ACPs

Formed in:
- a cis-delta11-3-hydroxyC30:1-[acp] <=> H2O + a trans-delta2-cis-delta11-C30:2-[acp] (rxn26583)
Consumed in:
- NADH + H+ + a trans-delta2-cis-delta11-C30:2-[acp] <=> NAD + a cis-delta11-C30:1-[acp] (rxn26589, EC 1.3.1.10)